Naglu mouse PMID:21037080
GO-CAM causal activity model. Organism: Mus musculus.

Activities:
1. activity of Naglu [mutant phenotype: PMID 21037080]
   occurs in: neuron [PMID 21037080]
   is causally upstream of or within Golgi organization [mutant phenotype: PMID 21037080]

2. activity of Naglu [mutant phenotype: PMID 21037080]
   occurs in: neuron [PMID 21037080]
   is causally upstream of or within Golgi vesicle transport [mutant phenotype: PMID 21037080]

Gene products: Naglu